Ligand: MDL-800
Type: synthetic organic

Targets:
sirtuin 6 [SIRT6] (allosteric modulator, activation; pEC50 5.0; human; PMID 30374165)
sirtuin 6 [SIRT6] (allosteric modulator, binding; pKd 5.3; human; PMID 30374165)